# Helicobacter Infections
Organism: Homo sapiens
Source: DisGeNet, disease

Members (7):
- CDH1, CDKN1B, IFNGR1, PRKAA1, PSCA, PTPRZ1, TFRC